Complex: STAT5B homodimer
Species: Homo sapiens
Database: CORUM
Functions: positive regulation of DNA-templated transcription
Purification: electrophoretic mobility shift assay
Reference: PMID 10594041

Subunits (1):
- STAT5B (signal transducer and activator of transcription 5B): Signal transducer and activator of transcription 5B; 2 copies
